EC 1.3.1.37: cis-2-enoyl-CoA reductase (NADPH)

Class: Oxidoreductases (EC 1.-.-.-) > Acting on the CH-CH group of donors (EC 1.3.-.-) > With NAD(+) or NADP(+) as acceptor (EC 1.3.1.-)
Reaction catalysed:
- acyl-CoA + NADP(+) = cis-2,3-dehydroacyl-CoA + NADPH + H(+)
Comments:
- Not identical with EC 1.3.1.38 (cf. EC 1.3.1.8).
